# SorC regulon

Organism: Klebsiella pneumoniae subsp. pneumoniae MGH 78578
Source: RegPrecise 3
Regulator type: Transcription factor
Regulation mode: activator (repressor)
Size: 7 genes in 1 operons
Method: comparative genomics reconstruction; positions are relative to the first gene's start codon

Regulated operons:
Operon sorC-sorD-sorF-sorB-sorA-sorM-sorE
  Site: ATTTGCACAAATGTGCAGGA at -28 (score 6.5)
  sorC (KPN_04408): Sorbitol utilization transcriptional regulator, SorC family
  sorD (KPN_04407): Sorbitol-6-phosphate 2-dehydrogenase (EC 1.1.1.140)
  sorF (KPN_04406): Sorbose-specific PTS, EIIA component
  sorB (KPN_04405): Sorbose-specific PTS, EIIB component
  sorA (KPN_04404): Sorbose-specific PTS, EIIC component
  sorM (KPN_04403): Sorbose-specific PTS, EIID component
  sorE (KPN_04402): L-sorbose 1-phosphate reductase (EC 1.1.1.-)

Biological process: Sorbose utilization
Effector: Sorbose
Regulator family: SorC
Regulator locus tag: KPN_04408
Regulog: SorC - Enterobacteriales
